UTS2-induced vascular SMC proliferation via RHOA-ROCK2 (Rat)
Organism: Rattus norvegicus
Type: Gene Ontology causal activity model
Curated with GO AI HUB. Rat UTS2 -> UTS2R -> RHOA -> ROCK2 signaling driving vascular smooth muscle cell proliferation (Sauzeau et al. 2001 PMID:11397774).

Activities in causal order:
1. hormone activity, enabled by Uts2 [sequence similarity: GO_REF:0000024]
   occurs in: extracellular region [PMID 17184580]
   part of: positive regulation of vascular associated smooth muscle cell proliferation [PMID 11397774]
   directly positively regulates (+) step 2 (Uts2r urotensin II receptor activity) [sequence similarity: GO_REF:0000024]
2. urotensin II receptor activity, enabled by Uts2r [direct assay: PMID 16141412]
   occurs in: plasma membrane (part of vascular associated smooth muscle cell) [PMID 16141412]
   part of: Rho-activating G protein-coupled receptor signaling pathway (part of positive regulation of vascular associated smooth muscle cell proliferation) [PMID 11397774]
   indirectly positively regulates (+) step 3 (Rhoa GTPase activity) [curator inference: PMID 11397774]
3. GTPase activity, enabled by Rhoa [direct assay: PMID 21440892]
   occurs in: membrane (part of vascular associated smooth muscle cell) [PMID 11397774]
   part of: Rho-activating G protein-coupled receptor signaling pathway (part of positive regulation of vascular associated smooth muscle cell proliferation) [PMID 11397774]
   directly positively regulates (+) step 4 (Rock2 Rho-dependent protein serine/threonine kinase activity) [direct assay: PMID 7493923]
4. Rho-dependent protein serine/threonine kinase activity, enabled by Rock2 [direct assay: PMID 7493923]
   occurs in: cytoplasm (part of vascular associated smooth muscle cell) [PMID 8816443]
   part of: positive regulation of vascular associated smooth muscle cell proliferation [PMID 11397774]

Gene products: Rhoa, Rock2, Uts2, Uts2r